rhot1a (ZFIN:ZDB-GENE-030131-5354)
GO-CAM causal activity model. Organism: Danio rerio.

Other statements:
- rhot1a (located in mitochondrion) [PMID 26482085]